Caption: The mitochondrial repair strategy (green) employs protectants like CoQ10 to enhance antioxidant capacity and idebenone to cross the BBB for mitochondrial structural protection. Autophagy activators such as kaempferol/emodin (via the PINK1/Parkin pathway) and spautin-1 (stabilizing PINK1 activity) clear damaged mitochondria, while gene therapy targets mtDNA mutations to restore respiratory chain function. These interventions synergistically improve mitochondrial function, reduce Aβ deposition and enhance cognition. The metabolic balancing strategy (blue) includes glucose regulation (GLP-1 analogs boosting cerebral glucose utilization to suppress Aβ/neuroinflammation), lipid modulation (statins lowering cholesterol and sulfatides bidirectionally regulating Aβ levels), and amino acid optimization (controlled glutamate supplementation to avoid excitotoxicity). Lipid homeostasis reduces the Aβ burden, indirectly shielding mitochondria. The calcium stabilization strategy (orange) uses channel blockers (e.g., nimodipine inhibiting Ca2+ influx to alleviate neuronal overload) and signaling modulators (quercetin suppressing the CaMK pathways to reduce tau hyperphosphorylation). Calcium homeostasis maintenance curbs Aβ generation and safeguards mitochondrial function
Paper: Three-dimensional interactive network: Mitochondrial-metabolic-calcium homeostasis driving Alzheimer’s disease. Tingting Liu, et al. Genes Dis. 2026 May;13(3). PMC12874427, F6
Pathway figure: Mitochondrial repair strategy (green) employs protectants like CoQ10 to enhance antioxidant capacity and idebenone to cross the BBB for mitochondrial structural protection
